# bZIP transcription factor complex, BATF3-CEBPG
Organism: Homo sapiens
Complex Portal accession: CPX-7097
Also called: BATF3-CEBPG transcription factor complex
Assembly: Heterodimer

Transcription factor complex which binds to a specific DNA consensus sequence to regulate transcription. The DNA recognition sequence depends on the composition of the bZIP dimer with the complex either binding to the preferred region of one of the partners or to a novel bZIP cognate site.

Properties: Dimerization is mediated by the basic leucine-zipper (bZIP) 60-80 amino acid domain, consisting of a highly conserved DNA binding basic region and a more diversified leucine zipper dimerization region. The latter domain adopts an alpha helical structure where leucine, or leucine-like, side chains line up on the same side of the helix and interact with the alpha helix of the leucine zipper of the other family member to enable dimer formation. DNA binding specificity appears to be linked to low-affinity binding sites which guide transcription factors to their cognate target sites.

Gene Ontology: regulation of transcription by RNA polymerase II (GO:0006357); nucleus (GO:0005634); RNA polymerase II transcription regulatory region sequence-specific DNA binding (GO:0000977); DNA-binding transcription factor activity, RNA polymerase II-specific (GO:0000981); RNA polymerase II transcription regulator complex (GO:0090575)

Components:
CEBPG (CCAAT/enhancer-binding protein gamma, UniProt P53567), 1 copy
BATF3 (Basic leucine zipper transcriptional factor ATF-like 3, UniProt Q9NR55), 1 copy

Evidence: physical interaction evidence used in manual assertion (ECO:0000353); intact:EBI-26589518
References: PMID 28186491, PMID 23661758